NTNG1
Organism: Homo sapiens
Identifier: Q9Y2I2
Protein name: Netrin-G1

Regulation collected from pathway and interaction resources:
1. LRRC4C (Leucine-rich repeat-containing protein 4C) activates NTNG1 [BioGRID, CellChatDB, HINT, HPMR, HPRD, IntAct, KEGG, Lit-BM-17; PMID 21946559, 14595443, 25411505]
2. CD300C (CMRF35-like molecule 6) acts on NTNG1 [Cellinker; PMID 32589946]
3. Signalling regulators without a cited paper, each activates NTNG1: LRRC4 [KEGG]
4. AR (Androgen receptor) regulates transcription of NTNG1 [HTRIdb; PMID 20610535]
5. MYC (Myc proto-oncogene protein) regulates transcription of NTNG1 [HTRIdb; PMID 18414489]

Intercellular roles and location: adhesion, cell adhesion, cell surface, ecm, extracellular, plasma membrane, plasma membrane peripheral, secreted